# Fatty Liver, Alcoholic
Organism: Homo sapiens
Source: DisGeNet, disease

Members (3):
CYP2E1, PPARA, SOD1